Protoheme biosynthesis in Burkholderia pseudomallei (strain 1710b)

Class: Porphyrin-containing compound metabolism

Sub-pathway: protoheme from protoporphyrin-IX
Step 1 of 1: Ferrochelatase, gene hemH (BURPS1710b_3326), UniProt Q3JP06, EC 4.98.1.1
  heme b + 2 H(+) = protoporphyrin IX + Fe(2+) [RHEA:22584]
  Location: Cytoplasm
  Function: Catalyzes the ferrous insertion into protoporphyrin IX.
  Evidence for the pathway: by sequence model
